ModelSEED biochemistry: EC 1.1.1 (part 7 of 21)

2397 reactions.

rxn35775 | alcohol dehydrogenase [NAD(P)+] | NADH + (R)-(+)-Citronellal => NAD + H+ + (1S,2S,4R)-Iso-dihydrocarveol | EC 1.1.1.71; MetaCyc ALCOHOL-DEHYDROGENASE-NADP+-RXN; also called alcohol dehydrogenase [NAD(P)]; alcohol:NAD(P)+ oxidoreductase; aldehyde reductase (NADPH/NADH); retinal reductase; not balanced as written (CI:-2)
rxn35776 | alcohol dehydrogenase [NAD(P)+] | NADPH + (S)-(-)-Citronellal => NADP + H+ + (1S,2S,4R)-Iso-dihydrocarveol | EC 1.1.1.71; MetaCyc ALCOHOL-DEHYDROGENASE-NADP+-RXN; also called alcohol dehydrogenase [NAD(P)]; alcohol:NAD(P)+ oxidoreductase; aldehyde reductase (NADPH/NADH); retinal reductase; not balanced as written (CI:-2)
rxn35777 | alcohol dehydrogenase [NAD(P)+] | NADH + (S)-(-)-Citronellal => NAD + H+ + (1S,2S,4R)-Iso-dihydrocarveol | EC 1.1.1.71; MetaCyc ALCOHOL-DEHYDROGENASE-NADP+-RXN; also called alcohol dehydrogenase [NAD(P)]; alcohol:NAD(P)+ oxidoreductase; aldehyde reductase (NADPH/NADH); retinal reductase; not balanced as written (CI:-2)
rxn35778 | alcohol dehydrogenase [NAD(P)+] | NADPH + Decanal => NADP + 3 H+ + (1S,2S,4R)-Iso-dihydrocarveol | EC 1.1.1.71; MetaCyc ALCOHOL-DEHYDROGENASE-NADP+-RXN; also called alcohol dehydrogenase [NAD(P)]; alcohol:NAD(P)+ oxidoreductase; aldehyde reductase (NADPH/NADH); retinal reductase; not balanced as written (CI:-4)
rxn35779 | alcohol dehydrogenase [NAD(P)+] | NADH + Decanal => NAD + 3 H+ + (1S,2S,4R)-Iso-dihydrocarveol | EC 1.1.1.71; MetaCyc ALCOHOL-DEHYDROGENASE-NADP+-RXN; also called alcohol dehydrogenase [NAD(P)]; alcohol:NAD(P)+ oxidoreductase; aldehyde reductase (NADPH/NADH); retinal reductase; not balanced as written (CI:-4)
rxn35780 | alcohol dehydrogenase [NAD(P)+] | NADPH + H+ + Geranial => NADP + (1S,2S,4R)-Iso-dihydrocarveol | EC 1.1.1.71; MetaCyc ALCOHOL-DEHYDROGENASE-NADP+-RXN; also called alcohol dehydrogenase [NAD(P)]; alcohol:NAD(P)+ oxidoreductase; aldehyde reductase (NADPH/NADH); retinal reductase
rxn35781 | alcohol dehydrogenase [NAD(P)+] | NADH + H+ + Geranial => NAD + (1S,2S,4R)-Iso-dihydrocarveol | EC 1.1.1.71; MetaCyc ALCOHOL-DEHYDROGENASE-NADP+-RXN; also called alcohol dehydrogenase [NAD(P)]; alcohol:NAD(P)+ oxidoreductase; aldehyde reductase (NADPH/NADH); retinal reductase
rxn35782 | alcohol dehydrogenase [NAD(P)+] | NADP + (1R,2S,4R)-Neo-dihydrocarveol => NADPH + H+ + 4-isopropylcyclohexenecarbaldehyde | EC 1.1.1.71; dG'0 -7.5 +/- 0.7 kcal/mol (eQuilibrator); MetaCyc ALCOHOL-DEHYDROGENASE-NADP+-RXN; also called alcohol dehydrogenase [NAD(P)]; alcohol:NAD(P)+ oxidoreductase; aldehyde reductase (NADPH/NADH); retinal reductase
rxn35783 | alcohol dehydrogenase [NAD(P)+] | NAD + (1R,2S,4R)-Neo-dihydrocarveol => NADH + H+ + 4-isopropylcyclohexenecarbaldehyde | EC 1.1.1.71; dG'0 -7.5 +/- 0.7 kcal/mol (eQuilibrator); MetaCyc ALCOHOL-DEHYDROGENASE-NADP+-RXN; also called alcohol dehydrogenase [NAD(P)]; alcohol:NAD(P)+ oxidoreductase; aldehyde reductase (NADPH/NADH); retinal reductase
rxn35784 | alcohol dehydrogenase [NAD(P)+] | NADPH + (R)-(+)-Citronellal => NADP + H+ + (1R,2S,4R)-Neo-dihydrocarveol | EC 1.1.1.71; MetaCyc ALCOHOL-DEHYDROGENASE-NADP+-RXN; also called alcohol dehydrogenase [NAD(P)]; alcohol:NAD(P)+ oxidoreductase; aldehyde reductase (NADPH/NADH); retinal reductase; not balanced as written (CI:-2)
rxn35785 | alcohol dehydrogenase [NAD(P)+] | NADH + (R)-(+)-Citronellal => NAD + H+ + (1R,2S,4R)-Neo-dihydrocarveol | EC 1.1.1.71; MetaCyc ALCOHOL-DEHYDROGENASE-NADP+-RXN; also called alcohol dehydrogenase [NAD(P)]; alcohol:NAD(P)+ oxidoreductase; aldehyde reductase (NADPH/NADH); retinal reductase; not balanced as written (CI:-2)
rxn35786 | alcohol dehydrogenase [NAD(P)+] | NADPH + (S)-(-)-Citronellal => NADP + H+ + (1R,2S,4R)-Neo-dihydrocarveol | EC 1.1.1.71; MetaCyc ALCOHOL-DEHYDROGENASE-NADP+-RXN; also called alcohol dehydrogenase [NAD(P)]; alcohol:NAD(P)+ oxidoreductase; aldehyde reductase (NADPH/NADH); retinal reductase; not balanced as written (CI:-2)
rxn35787 | alcohol dehydrogenase [NAD(P)+] | NADH + (S)-(-)-Citronellal => NAD + H+ + (1R,2S,4R)-Neo-dihydrocarveol | EC 1.1.1.71; MetaCyc ALCOHOL-DEHYDROGENASE-NADP+-RXN; also called alcohol dehydrogenase [NAD(P)]; alcohol:NAD(P)+ oxidoreductase; aldehyde reductase (NADPH/NADH); retinal reductase; not balanced as written (CI:-2)
rxn35788 | alcohol dehydrogenase [NAD(P)+] | NADPH + Decanal => NADP + 3 H+ + (1R,2S,4R)-Neo-dihydrocarveol | EC 1.1.1.71; MetaCyc ALCOHOL-DEHYDROGENASE-NADP+-RXN; also called alcohol dehydrogenase [NAD(P)]; alcohol:NAD(P)+ oxidoreductase; aldehyde reductase (NADPH/NADH); retinal reductase; not balanced as written (CI:-4)
rxn35789 | alcohol dehydrogenase [NAD(P)+] | NADH + Decanal => NAD + 3 H+ + (1R,2S,4R)-Neo-dihydrocarveol | EC 1.1.1.71; MetaCyc ALCOHOL-DEHYDROGENASE-NADP+-RXN; also called alcohol dehydrogenase [NAD(P)]; alcohol:NAD(P)+ oxidoreductase; aldehyde reductase (NADPH/NADH); retinal reductase; not balanced as written (CI:-4)
rxn35790 | alcohol dehydrogenase [NAD(P)+] | NADPH + H+ + Geranial => NADP + (1R,2S,4R)-Neo-dihydrocarveol | EC 1.1.1.71; MetaCyc ALCOHOL-DEHYDROGENASE-NADP+-RXN; also called alcohol dehydrogenase [NAD(P)]; alcohol:NAD(P)+ oxidoreductase; aldehyde reductase (NADPH/NADH); retinal reductase
rxn35791 | alcohol dehydrogenase [NAD(P)+] | NADH + H+ + Geranial => NAD + (1R,2S,4R)-Neo-dihydrocarveol | EC 1.1.1.71; MetaCyc ALCOHOL-DEHYDROGENASE-NADP+-RXN; also called alcohol dehydrogenase [NAD(P)]; alcohol:NAD(P)+ oxidoreductase; aldehyde reductase (NADPH/NADH); retinal reductase
rxn35792 | alcohol dehydrogenase [NAD(P)+] | NADP + (1S,2R,4R)-Neoiso-dihydrocarveol => NADPH + H+ + 4-isopropylcyclohexenecarbaldehyde | EC 1.1.1.71; dG'0 -7.5 +/- 0.7 kcal/mol (eQuilibrator); MetaCyc ALCOHOL-DEHYDROGENASE-NADP+-RXN; also called alcohol dehydrogenase [NAD(P)]; alcohol:NAD(P)+ oxidoreductase; aldehyde reductase (NADPH/NADH); retinal reductase
rxn35793 | alcohol dehydrogenase [NAD(P)+] | NAD + (1S,2R,4R)-Neoiso-dihydrocarveol => NADH + H+ + 4-isopropylcyclohexenecarbaldehyde | EC 1.1.1.71; dG'0 -7.5 +/- 0.7 kcal/mol (eQuilibrator); MetaCyc ALCOHOL-DEHYDROGENASE-NADP+-RXN; also called alcohol dehydrogenase [NAD(P)]; alcohol:NAD(P)+ oxidoreductase; aldehyde reductase (NADPH/NADH); retinal reductase
rxn35794 | alcohol dehydrogenase [NAD(P)+] | NADPH + (R)-(+)-Citronellal => NADP + H+ + (1S,2R,4R)-Neoiso-dihydrocarveol | EC 1.1.1.71; MetaCyc ALCOHOL-DEHYDROGENASE-NADP+-RXN; also called alcohol dehydrogenase [NAD(P)]; alcohol:NAD(P)+ oxidoreductase; aldehyde reductase (NADPH/NADH); retinal reductase; not balanced as written (CI:-2)
rxn35795 | alcohol dehydrogenase [NAD(P)+] | NADH + (R)-(+)-Citronellal => NAD + H+ + (1S,2R,4R)-Neoiso-dihydrocarveol | EC 1.1.1.71; MetaCyc ALCOHOL-DEHYDROGENASE-NADP+-RXN; also called alcohol dehydrogenase [NAD(P)]; alcohol:NAD(P)+ oxidoreductase; aldehyde reductase (NADPH/NADH); retinal reductase; not balanced as written (CI:-2)
rxn35796 | alcohol dehydrogenase [NAD(P)+] | NADPH + (S)-(-)-Citronellal => NADP + H+ + (1S,2R,4R)-Neoiso-dihydrocarveol | EC 1.1.1.71; MetaCyc ALCOHOL-DEHYDROGENASE-NADP+-RXN; also called alcohol dehydrogenase [NAD(P)]; alcohol:NAD(P)+ oxidoreductase; aldehyde reductase (NADPH/NADH); retinal reductase; not balanced as written (CI:-2)
rxn35797 | alcohol dehydrogenase [NAD(P)+] | NADH + (S)-(-)-Citronellal => NAD + H+ + (1S,2R,4R)-Neoiso-dihydrocarveol | EC 1.1.1.71; MetaCyc ALCOHOL-DEHYDROGENASE-NADP+-RXN; also called alcohol dehydrogenase [NAD(P)]; alcohol:NAD(P)+ oxidoreductase; aldehyde reductase (NADPH/NADH); retinal reductase; not balanced as written (CI:-2)
rxn35798 | alcohol dehydrogenase [NAD(P)+] | NADPH + Decanal => NADP + 3 H+ + (1S,2R,4R)-Neoiso-dihydrocarveol | EC 1.1.1.71; MetaCyc ALCOHOL-DEHYDROGENASE-NADP+-RXN; also called alcohol dehydrogenase [NAD(P)]; alcohol:NAD(P)+ oxidoreductase; aldehyde reductase (NADPH/NADH); retinal reductase; not balanced as written (CI:-4)
rxn35799 | alcohol dehydrogenase [NAD(P)+] | NADH + Decanal => NAD + 3 H+ + (1S,2R,4R)-Neoiso-dihydrocarveol | EC 1.1.1.71; MetaCyc ALCOHOL-DEHYDROGENASE-NADP+-RXN; also called alcohol dehydrogenase [NAD(P)]; alcohol:NAD(P)+ oxidoreductase; aldehyde reductase (NADPH/NADH); retinal reductase; not balanced as written (CI:-4)
rxn35800 | alcohol dehydrogenase [NAD(P)+] | NADPH + H+ + Geranial => NADP + (1S,2R,4R)-Neoiso-dihydrocarveol | EC 1.1.1.71; MetaCyc ALCOHOL-DEHYDROGENASE-NADP+-RXN; also called alcohol dehydrogenase [NAD(P)]; alcohol:NAD(P)+ oxidoreductase; aldehyde reductase (NADPH/NADH); retinal reductase
rxn35801 | alcohol dehydrogenase [NAD(P)+] | NADH + H+ + Geranial => NAD + (1S,2R,4R)-Neoiso-dihydrocarveol | EC 1.1.1.71; MetaCyc ALCOHOL-DEHYDROGENASE-NADP+-RXN; also called alcohol dehydrogenase [NAD(P)]; alcohol:NAD(P)+ oxidoreductase; aldehyde reductase (NADPH/NADH); retinal reductase
rxn35802 | alcohol dehydrogenase [NAD(P)+] | NADP + (1R,2R,4S)-Iso-dihydrocarveol => NADPH + H+ + 4-isopropylcyclohexenecarbaldehyde | EC 1.1.1.71; dG'0 -7.5 +/- 0.7 kcal/mol (eQuilibrator); MetaCyc ALCOHOL-DEHYDROGENASE-NADP+-RXN; also called alcohol dehydrogenase [NAD(P)]; alcohol:NAD(P)+ oxidoreductase; aldehyde reductase (NADPH/NADH); retinal reductase
rxn35803 | alcohol dehydrogenase [NAD(P)+] | NAD + (1R,2R,4S)-Iso-dihydrocarveol => NADH + H+ + 4-isopropylcyclohexenecarbaldehyde | EC 1.1.1.71; dG'0 -7.5 +/- 0.7 kcal/mol (eQuilibrator); MetaCyc ALCOHOL-DEHYDROGENASE-NADP+-RXN; also called alcohol dehydrogenase [NAD(P)]; alcohol:NAD(P)+ oxidoreductase; aldehyde reductase (NADPH/NADH); retinal reductase
rxn35804 | alcohol dehydrogenase [NAD(P)+] | NADPH + (R)-(+)-Citronellal => NADP + H+ + (1R,2R,4S)-Iso-dihydrocarveol | EC 1.1.1.71; MetaCyc ALCOHOL-DEHYDROGENASE-NADP+-RXN; also called alcohol dehydrogenase [NAD(P)]; alcohol:NAD(P)+ oxidoreductase; aldehyde reductase (NADPH/NADH); retinal reductase; not balanced as written (CI:-2)
rxn35805 | alcohol dehydrogenase [NAD(P)+] | NADH + (R)-(+)-Citronellal => NAD + H+ + (1R,2R,4S)-Iso-dihydrocarveol | EC 1.1.1.71; MetaCyc ALCOHOL-DEHYDROGENASE-NADP+-RXN; also called alcohol dehydrogenase [NAD(P)]; alcohol:NAD(P)+ oxidoreductase; aldehyde reductase (NADPH/NADH); retinal reductase; not balanced as written (CI:-2)
rxn35806 | alcohol dehydrogenase [NAD(P)+] | NADPH + (S)-(-)-Citronellal => NADP + H+ + (1R,2R,4S)-Iso-dihydrocarveol | EC 1.1.1.71; MetaCyc ALCOHOL-DEHYDROGENASE-NADP+-RXN; also called alcohol dehydrogenase [NAD(P)]; alcohol:NAD(P)+ oxidoreductase; aldehyde reductase (NADPH/NADH); retinal reductase; not balanced as written (CI:-2)
rxn35807 | alcohol dehydrogenase [NAD(P)+] | NADH + (S)-(-)-Citronellal => NAD + H+ + (1R,2R,4S)-Iso-dihydrocarveol | EC 1.1.1.71; MetaCyc ALCOHOL-DEHYDROGENASE-NADP+-RXN; also called alcohol dehydrogenase [NAD(P)]; alcohol:NAD(P)+ oxidoreductase; aldehyde reductase (NADPH/NADH); retinal reductase; not balanced as written (CI:-2)
rxn35808 | alcohol dehydrogenase [NAD(P)+] | NADPH + Decanal => NADP + 3 H+ + (1R,2R,4S)-Iso-dihydrocarveol | EC 1.1.1.71; MetaCyc ALCOHOL-DEHYDROGENASE-NADP+-RXN; also called alcohol dehydrogenase [NAD(P)]; alcohol:NAD(P)+ oxidoreductase; aldehyde reductase (NADPH/NADH); retinal reductase; not balanced as written (CI:-4)
rxn35809 | alcohol dehydrogenase [NAD(P)+] | NADH + Decanal => NAD + 3 H+ + (1R,2R,4S)-Iso-dihydrocarveol | EC 1.1.1.71; MetaCyc ALCOHOL-DEHYDROGENASE-NADP+-RXN; also called alcohol dehydrogenase [NAD(P)]; alcohol:NAD(P)+ oxidoreductase; aldehyde reductase (NADPH/NADH); retinal reductase; not balanced as written (CI:-4)
rxn35810 | alcohol dehydrogenase [NAD(P)+] | NADPH + H+ + Geranial => NADP + (1R,2R,4S)-Iso-dihydrocarveol | EC 1.1.1.71; MetaCyc ALCOHOL-DEHYDROGENASE-NADP+-RXN; also called alcohol dehydrogenase [NAD(P)]; alcohol:NAD(P)+ oxidoreductase; aldehyde reductase (NADPH/NADH); retinal reductase
rxn35811 | alcohol dehydrogenase [NAD(P)+] | NADH + H+ + Geranial => NAD + (1R,2R,4S)-Iso-dihydrocarveol | EC 1.1.1.71; MetaCyc ALCOHOL-DEHYDROGENASE-NADP+-RXN; also called alcohol dehydrogenase [NAD(P)]; alcohol:NAD(P)+ oxidoreductase; aldehyde reductase (NADPH/NADH); retinal reductase
rxn35812 | alcohol dehydrogenase [NAD(P)+] | NADP + (1R,2S,4S)- Neoiso-dihydrocarveol => NADPH + H+ + 4-isopropylcyclohexenecarbaldehyde | EC 1.1.1.71; dG'0 -7.5 +/- 0.7 kcal/mol (eQuilibrator); MetaCyc ALCOHOL-DEHYDROGENASE-NADP+-RXN; also called alcohol dehydrogenase [NAD(P)]; alcohol:NAD(P)+ oxidoreductase; aldehyde reductase (NADPH/NADH); retinal reductase
rxn35813 | alcohol dehydrogenase [NAD(P)+] | NAD + (1R,2S,4S)- Neoiso-dihydrocarveol => NADH + H+ + 4-isopropylcyclohexenecarbaldehyde | EC 1.1.1.71; dG'0 -7.5 +/- 0.7 kcal/mol (eQuilibrator); MetaCyc ALCOHOL-DEHYDROGENASE-NADP+-RXN; also called alcohol dehydrogenase [NAD(P)]; alcohol:NAD(P)+ oxidoreductase; aldehyde reductase (NADPH/NADH); retinal reductase
rxn35814 | alcohol dehydrogenase [NAD(P)+] | NADPH + (R)-(+)-Citronellal => NADP + H+ + (1R,2S,4S)- Neoiso-dihydrocarveol | EC 1.1.1.71; MetaCyc ALCOHOL-DEHYDROGENASE-NADP+-RXN; also called alcohol dehydrogenase [NAD(P)]; alcohol:NAD(P)+ oxidoreductase; aldehyde reductase (NADPH/NADH); retinal reductase; not balanced as written (CI:-2)
rxn35815 | alcohol dehydrogenase [NAD(P)+] | NADH + (R)-(+)-Citronellal => NAD + H+ + (1R,2S,4S)- Neoiso-dihydrocarveol | EC 1.1.1.71; MetaCyc ALCOHOL-DEHYDROGENASE-NADP+-RXN; also called alcohol dehydrogenase [NAD(P)]; alcohol:NAD(P)+ oxidoreductase; aldehyde reductase (NADPH/NADH); retinal reductase; not balanced as written (CI:-2)
rxn35816 | alcohol dehydrogenase [NAD(P)+] | NADPH + (S)-(-)-Citronellal => NADP + H+ + (1R,2S,4S)- Neoiso-dihydrocarveol | EC 1.1.1.71; MetaCyc ALCOHOL-DEHYDROGENASE-NADP+-RXN; also called alcohol dehydrogenase [NAD(P)]; alcohol:NAD(P)+ oxidoreductase; aldehyde reductase (NADPH/NADH); retinal reductase; not balanced as written (CI:-2)
rxn35817 | alcohol dehydrogenase [NAD(P)+] | NADH + (S)-(-)-Citronellal => NAD + H+ + (1R,2S,4S)- Neoiso-dihydrocarveol | EC 1.1.1.71; MetaCyc ALCOHOL-DEHYDROGENASE-NADP+-RXN; also called alcohol dehydrogenase [NAD(P)]; alcohol:NAD(P)+ oxidoreductase; aldehyde reductase (NADPH/NADH); retinal reductase; not balanced as written (CI:-2)
rxn35818 | alcohol dehydrogenase [NAD(P)+] | NADPH + Decanal => NADP + 3 H+ + (1R,2S,4S)- Neoiso-dihydrocarveol | EC 1.1.1.71; MetaCyc ALCOHOL-DEHYDROGENASE-NADP+-RXN; also called alcohol dehydrogenase [NAD(P)]; alcohol:NAD(P)+ oxidoreductase; aldehyde reductase (NADPH/NADH); retinal reductase; not balanced as written (CI:-4)
rxn35819 | alcohol dehydrogenase [NAD(P)+] | NADH + Decanal => NAD + 3 H+ + (1R,2S,4S)- Neoiso-dihydrocarveol | EC 1.1.1.71; MetaCyc ALCOHOL-DEHYDROGENASE-NADP+-RXN; also called alcohol dehydrogenase [NAD(P)]; alcohol:NAD(P)+ oxidoreductase; aldehyde reductase (NADPH/NADH); retinal reductase; not balanced as written (CI:-4)
rxn35820 | alcohol dehydrogenase [NAD(P)+] | NADPH + H+ + Geranial => NADP + (1R,2S,4S)- Neoiso-dihydrocarveol | EC 1.1.1.71; MetaCyc ALCOHOL-DEHYDROGENASE-NADP+-RXN; also called alcohol dehydrogenase [NAD(P)]; alcohol:NAD(P)+ oxidoreductase; aldehyde reductase (NADPH/NADH); retinal reductase
rxn35821 | alcohol dehydrogenase [NAD(P)+] | NADH + H+ + Geranial => NAD + (1R,2S,4S)- Neoiso-dihydrocarveol | EC 1.1.1.71; MetaCyc ALCOHOL-DEHYDROGENASE-NADP+-RXN; also called alcohol dehydrogenase [NAD(P)]; alcohol:NAD(P)+ oxidoreductase; aldehyde reductase (NADPH/NADH); retinal reductase
rxn35822 | alcohol dehydrogenase [NAD(P)+] | NADP + (1S,2R,4S)-Neo-dihydrocarveol => NADPH + H+ + 4-isopropylcyclohexenecarbaldehyde | EC 1.1.1.71; dG'0 -7.5 +/- 0.7 kcal/mol (eQuilibrator); MetaCyc ALCOHOL-DEHYDROGENASE-NADP+-RXN; also called alcohol dehydrogenase [NAD(P)]; alcohol:NAD(P)+ oxidoreductase; aldehyde reductase (NADPH/NADH); retinal reductase
rxn35823 | alcohol dehydrogenase [NAD(P)+] | NAD + (1S,2R,4S)-Neo-dihydrocarveol => NADH + H+ + 4-isopropylcyclohexenecarbaldehyde | EC 1.1.1.71; dG'0 -7.5 +/- 0.7 kcal/mol (eQuilibrator); MetaCyc ALCOHOL-DEHYDROGENASE-NADP+-RXN; also called alcohol dehydrogenase [NAD(P)]; alcohol:NAD(P)+ oxidoreductase; aldehyde reductase (NADPH/NADH); retinal reductase
rxn35824 | alcohol dehydrogenase [NAD(P)+] | NADPH + (R)-(+)-Citronellal => NADP + H+ + (1S,2R,4S)-Neo-dihydrocarveol | EC 1.1.1.71; MetaCyc ALCOHOL-DEHYDROGENASE-NADP+-RXN; also called alcohol dehydrogenase [NAD(P)]; alcohol:NAD(P)+ oxidoreductase; aldehyde reductase (NADPH/NADH); retinal reductase; not balanced as written (CI:-2)
rxn35825 | alcohol dehydrogenase [NAD(P)+] | NADH + (R)-(+)-Citronellal => NAD + H+ + (1S,2R,4S)-Neo-dihydrocarveol | EC 1.1.1.71; MetaCyc ALCOHOL-DEHYDROGENASE-NADP+-RXN; also called alcohol dehydrogenase [NAD(P)]; alcohol:NAD(P)+ oxidoreductase; aldehyde reductase (NADPH/NADH); retinal reductase; not balanced as written (CI:-2)
rxn35826 | alcohol dehydrogenase [NAD(P)+] | NADPH + (S)-(-)-Citronellal => NADP + H+ + (1S,2R,4S)-Neo-dihydrocarveol | EC 1.1.1.71; MetaCyc ALCOHOL-DEHYDROGENASE-NADP+-RXN; also called alcohol dehydrogenase [NAD(P)]; alcohol:NAD(P)+ oxidoreductase; aldehyde reductase (NADPH/NADH); retinal reductase; not balanced as written (CI:-2)
rxn35827 | alcohol dehydrogenase [NAD(P)+] | NADH + (S)-(-)-Citronellal => NAD + H+ + (1S,2R,4S)-Neo-dihydrocarveol | EC 1.1.1.71; MetaCyc ALCOHOL-DEHYDROGENASE-NADP+-RXN; also called alcohol dehydrogenase [NAD(P)]; alcohol:NAD(P)+ oxidoreductase; aldehyde reductase (NADPH/NADH); retinal reductase; not balanced as written (CI:-2)
rxn35828 | alcohol dehydrogenase [NAD(P)+] | NADPH + Decanal => NADP + 3 H+ + (1S,2R,4S)-Neo-dihydrocarveol | EC 1.1.1.71; MetaCyc ALCOHOL-DEHYDROGENASE-NADP+-RXN; also called alcohol dehydrogenase [NAD(P)]; alcohol:NAD(P)+ oxidoreductase; aldehyde reductase (NADPH/NADH); retinal reductase; not balanced as written (CI:-4)
rxn35829 | alcohol dehydrogenase [NAD(P)+] | NADH + Decanal => NAD + 3 H+ + (1S,2R,4S)-Neo-dihydrocarveol | EC 1.1.1.71; MetaCyc ALCOHOL-DEHYDROGENASE-NADP+-RXN; also called alcohol dehydrogenase [NAD(P)]; alcohol:NAD(P)+ oxidoreductase; aldehyde reductase (NADPH/NADH); retinal reductase; not balanced as written (CI:-4)
rxn35830 | alcohol dehydrogenase [NAD(P)+] | NADPH + H+ + Geranial => NADP + (1S,2R,4S)-Neo-dihydrocarveol | EC 1.1.1.71; MetaCyc ALCOHOL-DEHYDROGENASE-NADP+-RXN; also called alcohol dehydrogenase [NAD(P)]; alcohol:NAD(P)+ oxidoreductase; aldehyde reductase (NADPH/NADH); retinal reductase
rxn35831 | alcohol dehydrogenase [NAD(P)+] | NADH + H+ + Geranial => NAD + (1S,2R,4S)-Neo-dihydrocarveol | EC 1.1.1.71; MetaCyc ALCOHOL-DEHYDROGENASE-NADP+-RXN; also called alcohol dehydrogenase [NAD(P)]; alcohol:NAD(P)+ oxidoreductase; aldehyde reductase (NADPH/NADH); retinal reductase
rxn35832 | alcohol dehydrogenase [NAD(P)+] | NADP + H+ + (4R,6R)-cis-Carveol <=> NADPH + 4-isopropylcyclohexenecarbaldehyde | EC 1.1.1.71; dG'0 7.2 +/- 0.5 kcal/mol (eQuilibrator); MetaCyc ALCOHOL-DEHYDROGENASE-NADP+-RXN; also called alcohol dehydrogenase [NAD(P)]; alcohol:NAD(P)+ oxidoreductase; aldehyde reductase (NADPH/NADH); retinal reductase; not balanced as written (CI:-2)
rxn35833 | alcohol dehydrogenase [NAD(P)+] | NAD + H+ + (4R,6R)-cis-Carveol <=> NADH + 4-isopropylcyclohexenecarbaldehyde | EC 1.1.1.71; dG'0 7.2 +/- 0.5 kcal/mol (eQuilibrator); MetaCyc ALCOHOL-DEHYDROGENASE-NADP+-RXN; also called alcohol dehydrogenase [NAD(P)]; alcohol:NAD(P)+ oxidoreductase; aldehyde reductase (NADPH/NADH); retinal reductase; not balanced as written (CI:-2)
rxn35834 | alcohol dehydrogenase [NAD(P)+] | NADPH + (R)-(+)-Citronellal => NADP + 3 H+ + (4R,6R)-cis-Carveol | EC 1.1.1.71; MetaCyc ALCOHOL-DEHYDROGENASE-NADP+-RXN; also called alcohol dehydrogenase [NAD(P)]; alcohol:NAD(P)+ oxidoreductase; aldehyde reductase (NADPH/NADH); retinal reductase; not balanced as written (CI:-4)
rxn35835 | alcohol dehydrogenase [NAD(P)+] | NADH + (R)-(+)-Citronellal => NAD + 3 H+ + (4R,6R)-cis-Carveol | EC 1.1.1.71; MetaCyc ALCOHOL-DEHYDROGENASE-NADP+-RXN; also called alcohol dehydrogenase [NAD(P)]; alcohol:NAD(P)+ oxidoreductase; aldehyde reductase (NADPH/NADH); retinal reductase; not balanced as written (CI:-4)
rxn35836 | alcohol dehydrogenase [NAD(P)+] | NADPH + (S)-(-)-Citronellal => NADP + 3 H+ + (4R,6R)-cis-Carveol | EC 1.1.1.71; MetaCyc ALCOHOL-DEHYDROGENASE-NADP+-RXN; also called alcohol dehydrogenase [NAD(P)]; alcohol:NAD(P)+ oxidoreductase; aldehyde reductase (NADPH/NADH); retinal reductase; not balanced as written (CI:-4)
rxn35837 | alcohol dehydrogenase [NAD(P)+] | NADH + (S)-(-)-Citronellal => NAD + 3 H+ + (4R,6R)-cis-Carveol | EC 1.1.1.71; MetaCyc ALCOHOL-DEHYDROGENASE-NADP+-RXN; also called alcohol dehydrogenase [NAD(P)]; alcohol:NAD(P)+ oxidoreductase; aldehyde reductase (NADPH/NADH); retinal reductase; not balanced as written (CI:-4)
rxn35838 | alcohol dehydrogenase [NAD(P)+] | NADPH + Decanal => NADP + 5 H+ + (4R,6R)-cis-Carveol | EC 1.1.1.71; MetaCyc ALCOHOL-DEHYDROGENASE-NADP+-RXN; also called alcohol dehydrogenase [NAD(P)]; alcohol:NAD(P)+ oxidoreductase; aldehyde reductase (NADPH/NADH); retinal reductase; not balanced as written (CI:-6)
rxn35839 | alcohol dehydrogenase [NAD(P)+] | NADH + Decanal => NAD + 5 H+ + (4R,6R)-cis-Carveol | EC 1.1.1.71; MetaCyc ALCOHOL-DEHYDROGENASE-NADP+-RXN; also called alcohol dehydrogenase [NAD(P)]; alcohol:NAD(P)+ oxidoreductase; aldehyde reductase (NADPH/NADH); retinal reductase; not balanced as written (CI:-6)
rxn35840 | alcohol dehydrogenase [NAD(P)+] | NADPH + Geranial => NADP + H+ + (4R,6R)-cis-Carveol | EC 1.1.1.71; MetaCyc ALCOHOL-DEHYDROGENASE-NADP+-RXN; also called alcohol dehydrogenase [NAD(P)]; alcohol:NAD(P)+ oxidoreductase; aldehyde reductase (NADPH/NADH); retinal reductase; not balanced as written (CI:-2)
rxn35841 | alcohol dehydrogenase [NAD(P)+] | NADH + Geranial => NAD + H+ + (4R,6R)-cis-Carveol | EC 1.1.1.71; MetaCyc ALCOHOL-DEHYDROGENASE-NADP+-RXN; also called alcohol dehydrogenase [NAD(P)]; alcohol:NAD(P)+ oxidoreductase; aldehyde reductase (NADPH/NADH); retinal reductase; not balanced as written (CI:-2)
rxn35842 | alcohol dehydrogenase [NAD(P)+] | NADP + H+ + (-)-trans-Carveol <=> NADPH + 4-isopropylcyclohexenecarbaldehyde | EC 1.1.1.71; dG'0 7.2 +/- 0.5 kcal/mol (eQuilibrator); MetaCyc ALCOHOL-DEHYDROGENASE-NADP+-RXN; also called alcohol dehydrogenase [NAD(P)]; alcohol:NAD(P)+ oxidoreductase; aldehyde reductase (NADPH/NADH); retinal reductase; not balanced as written (CI:-2)
rxn35843 | alcohol dehydrogenase [NAD(P)+] | NAD + H+ + (-)-trans-Carveol <=> NADH + 4-isopropylcyclohexenecarbaldehyde | EC 1.1.1.71; dG'0 7.2 +/- 0.5 kcal/mol (eQuilibrator); MetaCyc ALCOHOL-DEHYDROGENASE-NADP+-RXN; also called alcohol dehydrogenase [NAD(P)]; alcohol:NAD(P)+ oxidoreductase; aldehyde reductase (NADPH/NADH); retinal reductase; not balanced as written (CI:-2)
rxn35844 | alcohol dehydrogenase [NAD(P)+] | NADPH + (R)-(+)-Citronellal => NADP + 3 H+ + (-)-trans-Carveol | EC 1.1.1.71; MetaCyc ALCOHOL-DEHYDROGENASE-NADP+-RXN; also called alcohol dehydrogenase [NAD(P)]; alcohol:NAD(P)+ oxidoreductase; aldehyde reductase (NADPH/NADH); retinal reductase; not balanced as written (CI:-4)
rxn35845 | alcohol dehydrogenase [NAD(P)+] | NADH + (R)-(+)-Citronellal => NAD + 3 H+ + (-)-trans-Carveol | EC 1.1.1.71; MetaCyc ALCOHOL-DEHYDROGENASE-NADP+-RXN; also called alcohol dehydrogenase [NAD(P)]; alcohol:NAD(P)+ oxidoreductase; aldehyde reductase (NADPH/NADH); retinal reductase; not balanced as written (CI:-4)
rxn35846 | alcohol dehydrogenase [NAD(P)+] | NADPH + (S)-(-)-Citronellal => NADP + 3 H+ + (-)-trans-Carveol | EC 1.1.1.71; MetaCyc ALCOHOL-DEHYDROGENASE-NADP+-RXN; also called alcohol dehydrogenase [NAD(P)]; alcohol:NAD(P)+ oxidoreductase; aldehyde reductase (NADPH/NADH); retinal reductase; not balanced as written (CI:-4)
rxn35847 | alcohol dehydrogenase [NAD(P)+] | NADH + (S)-(-)-Citronellal => NAD + 3 H+ + (-)-trans-Carveol | EC 1.1.1.71; MetaCyc ALCOHOL-DEHYDROGENASE-NADP+-RXN; also called alcohol dehydrogenase [NAD(P)]; alcohol:NAD(P)+ oxidoreductase; aldehyde reductase (NADPH/NADH); retinal reductase; not balanced as written (CI:-4)
rxn35848 | alcohol dehydrogenase [NAD(P)+] | NADPH + Decanal => NADP + 5 H+ + (-)-trans-Carveol | EC 1.1.1.71; MetaCyc ALCOHOL-DEHYDROGENASE-NADP+-RXN; also called alcohol dehydrogenase [NAD(P)]; alcohol:NAD(P)+ oxidoreductase; aldehyde reductase (NADPH/NADH); retinal reductase; not balanced as written (CI:-6)
rxn35849 | alcohol dehydrogenase [NAD(P)+] | NADH + Decanal => NAD + 5 H+ + (-)-trans-Carveol | EC 1.1.1.71; MetaCyc ALCOHOL-DEHYDROGENASE-NADP+-RXN; also called alcohol dehydrogenase [NAD(P)]; alcohol:NAD(P)+ oxidoreductase; aldehyde reductase (NADPH/NADH); retinal reductase; not balanced as written (CI:-6)
rxn35850 | alcohol dehydrogenase [NAD(P)+] | NADPH + Geranial => NADP + H+ + (-)-trans-Carveol | EC 1.1.1.71; MetaCyc ALCOHOL-DEHYDROGENASE-NADP+-RXN; also called alcohol dehydrogenase [NAD(P)]; alcohol:NAD(P)+ oxidoreductase; aldehyde reductase (NADPH/NADH); retinal reductase; not balanced as written (CI:-2)
rxn35851 | alcohol dehydrogenase [NAD(P)+] | NADH + Geranial => NAD + H+ + (-)-trans-Carveol | EC 1.1.1.71; MetaCyc ALCOHOL-DEHYDROGENASE-NADP+-RXN; also called alcohol dehydrogenase [NAD(P)]; alcohol:NAD(P)+ oxidoreductase; aldehyde reductase (NADPH/NADH); retinal reductase; not balanced as written (CI:-2)
rxn35852 | alcohol dehydrogenase [NAD(P)+] | NADP + H+ + (4S,6S)-cis-Carveol <=> NADPH + 4-isopropylcyclohexenecarbaldehyde | EC 1.1.1.71; dG'0 7.2 +/- 0.5 kcal/mol (eQuilibrator); MetaCyc ALCOHOL-DEHYDROGENASE-NADP+-RXN; also called alcohol dehydrogenase [NAD(P)]; alcohol:NAD(P)+ oxidoreductase; aldehyde reductase (NADPH/NADH); retinal reductase; not balanced as written (CI:-2)
rxn35853 | alcohol dehydrogenase [NAD(P)+] | NAD + H+ + (4S,6S)-cis-Carveol <=> NADH + 4-isopropylcyclohexenecarbaldehyde | EC 1.1.1.71; dG'0 7.2 +/- 0.5 kcal/mol (eQuilibrator); MetaCyc ALCOHOL-DEHYDROGENASE-NADP+-RXN; also called alcohol dehydrogenase [NAD(P)]; alcohol:NAD(P)+ oxidoreductase; aldehyde reductase (NADPH/NADH); retinal reductase; not balanced as written (CI:-2)
rxn35854 | alcohol dehydrogenase [NAD(P)+] | NADPH + (R)-(+)-Citronellal => NADP + 3 H+ + (4S,6S)-cis-Carveol | EC 1.1.1.71; MetaCyc ALCOHOL-DEHYDROGENASE-NADP+-RXN; also called alcohol dehydrogenase [NAD(P)]; alcohol:NAD(P)+ oxidoreductase; aldehyde reductase (NADPH/NADH); retinal reductase; not balanced as written (CI:-4)
rxn35855 | alcohol dehydrogenase [NAD(P)+] | NADH + (R)-(+)-Citronellal => NAD + 3 H+ + (4S,6S)-cis-Carveol | EC 1.1.1.71; MetaCyc ALCOHOL-DEHYDROGENASE-NADP+-RXN; also called alcohol dehydrogenase [NAD(P)]; alcohol:NAD(P)+ oxidoreductase; aldehyde reductase (NADPH/NADH); retinal reductase; not balanced as written (CI:-4)
rxn35856 | alcohol dehydrogenase [NAD(P)+] | NADPH + (S)-(-)-Citronellal => NADP + 3 H+ + (4S,6S)-cis-Carveol | EC 1.1.1.71; MetaCyc ALCOHOL-DEHYDROGENASE-NADP+-RXN; also called alcohol dehydrogenase [NAD(P)]; alcohol:NAD(P)+ oxidoreductase; aldehyde reductase (NADPH/NADH); retinal reductase; not balanced as written (CI:-4)
rxn35857 | alcohol dehydrogenase [NAD(P)+] | NADH + (S)-(-)-Citronellal => NAD + 3 H+ + (4S,6S)-cis-Carveol | EC 1.1.1.71; MetaCyc ALCOHOL-DEHYDROGENASE-NADP+-RXN; also called alcohol dehydrogenase [NAD(P)]; alcohol:NAD(P)+ oxidoreductase; aldehyde reductase (NADPH/NADH); retinal reductase; not balanced as written (CI:-4)
rxn35858 | alcohol dehydrogenase [NAD(P)+] | NADPH + Decanal => NADP + 5 H+ + (4S,6S)-cis-Carveol | EC 1.1.1.71; MetaCyc ALCOHOL-DEHYDROGENASE-NADP+-RXN; also called alcohol dehydrogenase [NAD(P)]; alcohol:NAD(P)+ oxidoreductase; aldehyde reductase (NADPH/NADH); retinal reductase; not balanced as written (CI:-6)
rxn35859 | alcohol dehydrogenase [NAD(P)+] | NADH + Decanal => NAD + 5 H+ + (4S,6S)-cis-Carveol | EC 1.1.1.71; MetaCyc ALCOHOL-DEHYDROGENASE-NADP+-RXN; also called alcohol dehydrogenase [NAD(P)]; alcohol:NAD(P)+ oxidoreductase; aldehyde reductase (NADPH/NADH); retinal reductase; not balanced as written (CI:-6)
rxn35860 | alcohol dehydrogenase [NAD(P)+] | NADPH + Geranial => NADP + H+ + (4S,6S)-cis-Carveol | EC 1.1.1.71; MetaCyc ALCOHOL-DEHYDROGENASE-NADP+-RXN; also called alcohol dehydrogenase [NAD(P)]; alcohol:NAD(P)+ oxidoreductase; aldehyde reductase (NADPH/NADH); retinal reductase; not balanced as written (CI:-2)
rxn35861 | alcohol dehydrogenase [NAD(P)+] | NADH + Geranial => NAD + H+ + (4S,6S)-cis-Carveol | EC 1.1.1.71; MetaCyc ALCOHOL-DEHYDROGENASE-NADP+-RXN; also called alcohol dehydrogenase [NAD(P)]; alcohol:NAD(P)+ oxidoreductase; aldehyde reductase (NADPH/NADH); retinal reductase; not balanced as written (CI:-2)
rxn35862 | alcohol dehydrogenase [NAD(P)+] | NADP + Presilphiperfolan-8beta-ol <=> NADPH + 3 H+ + artemisinic aldehyde | EC 1.1.1.71; MetaCyc ALCOHOL-DEHYDROGENASE-NADP+-RXN; also called alcohol dehydrogenase [NAD(P)]; alcohol:NAD(P)+ oxidoreductase; aldehyde reductase (NADPH/NADH); retinal reductase; not balanced as written (CI:2)
rxn35863 | alcohol dehydrogenase [NAD(P)+] | NAD + Presilphiperfolan-8beta-ol <=> NADH + 3 H+ + artemisinic aldehyde | EC 1.1.1.71; MetaCyc ALCOHOL-DEHYDROGENASE-NADP+-RXN; also called alcohol dehydrogenase [NAD(P)]; alcohol:NAD(P)+ oxidoreductase; aldehyde reductase (NADPH/NADH); retinal reductase; not balanced as written (CI:2)
rxn35864 | alcohol dehydrogenase [NAD(P)+] | NADP + Presilphiperfolan-8beta-ol <=> NADPH + H+ + (11R)-dihydroartemisinic aldehyde | EC 1.1.1.71; MetaCyc ALCOHOL-DEHYDROGENASE-NADP+-RXN; also called alcohol dehydrogenase [NAD(P)]; alcohol:NAD(P)+ oxidoreductase; aldehyde reductase (NADPH/NADH); retinal reductase
rxn35865 | alcohol dehydrogenase [NAD(P)+] | NAD + Presilphiperfolan-8beta-ol <=> NADH + H+ + (11R)-dihydroartemisinic aldehyde | EC 1.1.1.71; MetaCyc ALCOHOL-DEHYDROGENASE-NADP+-RXN; also called alcohol dehydrogenase [NAD(P)]; alcohol:NAD(P)+ oxidoreductase; aldehyde reductase (NADPH/NADH); retinal reductase
rxn35866 | alcohol dehydrogenase [NAD(P)+] | NADP + beta-Citronellol => NADPH + 3 H+ + 4-isopropylcyclohexenecarbaldehyde | EC 1.1.1.71; MetaCyc ALCOHOL-DEHYDROGENASE-NADP+-RXN; also called alcohol dehydrogenase [NAD(P)]; alcohol:NAD(P)+ oxidoreductase; aldehyde reductase (NADPH/NADH); retinal reductase; not balanced as written (CI:2)
rxn35867 | alcohol dehydrogenase [NAD(P)+] | NAD + beta-Citronellol => NADH + 3 H+ + 4-isopropylcyclohexenecarbaldehyde | EC 1.1.1.71; MetaCyc ALCOHOL-DEHYDROGENASE-NADP+-RXN; also called alcohol dehydrogenase [NAD(P)]; alcohol:NAD(P)+ oxidoreductase; aldehyde reductase (NADPH/NADH); retinal reductase; not balanced as written (CI:2)
rxn35868 | alcohol dehydrogenase [NAD(P)+] | NADP + (+)-Thujan-3-ol <=> NADPH + H+ + 4-isopropylcyclohexenecarbaldehyde | EC 1.1.1.71; MetaCyc ALCOHOL-DEHYDROGENASE-NADP+-RXN; also called alcohol dehydrogenase [NAD(P)]; alcohol:NAD(P)+ oxidoreductase; aldehyde reductase (NADPH/NADH); retinal reductase
rxn35869 | alcohol dehydrogenase [NAD(P)+] | NAD + (+)-Thujan-3-ol <=> NADH + H+ + 4-isopropylcyclohexenecarbaldehyde | EC 1.1.1.71; MetaCyc ALCOHOL-DEHYDROGENASE-NADP+-RXN; also called alcohol dehydrogenase [NAD(P)]; alcohol:NAD(P)+ oxidoreductase; aldehyde reductase (NADPH/NADH); retinal reductase
rxn35870 | alcohol dehydrogenase [NAD(P)+] | NADP + (R)-(+)-alpha-Terpineol <=> NADPH + H+ + 4-isopropylcyclohexenecarbaldehyde | EC 1.1.1.71; dG'0 9.2 +/- 0.4 kcal/mol (eQuilibrator); MetaCyc ALCOHOL-DEHYDROGENASE-NADP+-RXN; also called alcohol dehydrogenase [NAD(P)]; alcohol:NAD(P)+ oxidoreductase; aldehyde reductase (NADPH/NADH); retinal reductase
rxn35871 | alcohol dehydrogenase [NAD(P)+] | NAD + (R)-(+)-alpha-Terpineol <=> NADH + H+ + 4-isopropylcyclohexenecarbaldehyde | EC 1.1.1.71; dG'0 9.2 +/- 0.4 kcal/mol (eQuilibrator); MetaCyc ALCOHOL-DEHYDROGENASE-NADP+-RXN; also called alcohol dehydrogenase [NAD(P)]; alcohol:NAD(P)+ oxidoreductase; aldehyde reductase (NADPH/NADH); retinal reductase
rxn35872 | alcohol dehydrogenase [NAD(P)+] | NADP + (-)-thujan-3-ol <=> NADPH + H+ + 4-isopropylcyclohexenecarbaldehyde | EC 1.1.1.71; MetaCyc ALCOHOL-DEHYDROGENASE-NADP+-RXN; also called alcohol dehydrogenase [NAD(P)]; alcohol:NAD(P)+ oxidoreductase; aldehyde reductase (NADPH/NADH); retinal reductase
rxn35873 | alcohol dehydrogenase [NAD(P)+] | NAD + (-)-thujan-3-ol <=> NADH + H+ + 4-isopropylcyclohexenecarbaldehyde | EC 1.1.1.71; MetaCyc ALCOHOL-DEHYDROGENASE-NADP+-RXN; also called alcohol dehydrogenase [NAD(P)]; alcohol:NAD(P)+ oxidoreductase; aldehyde reductase (NADPH/NADH); retinal reductase
rxn35874 | alcohol dehydrogenase [NAD(P)+] | NADPH + H+ + 4-isopropylcyclohexenecarbaldehyde => NADP + d-Borneol | EC 1.1.1.71; MetaCyc ALCOHOL-DEHYDROGENASE-NADP+-RXN; also called alcohol dehydrogenase [NAD(P)]; alcohol:NAD(P)+ oxidoreductase; aldehyde reductase (NADPH/NADH); retinal reductase
rxn35875 | alcohol dehydrogenase [NAD(P)+] | NADH + H+ + 4-isopropylcyclohexenecarbaldehyde => NAD + d-Borneol | EC 1.1.1.71; MetaCyc ALCOHOL-DEHYDROGENASE-NADP+-RXN; also called alcohol dehydrogenase [NAD(P)]; alcohol:NAD(P)+ oxidoreductase; aldehyde reductase (NADPH/NADH); retinal reductase
rxn35876 | alcohol dehydrogenase [NAD(P)+] | NADP + (+)-Neomenthol <=> NADPH + 3 H+ + 4-isopropylcyclohexenecarbaldehyde | EC 1.1.1.71; MetaCyc ALCOHOL-DEHYDROGENASE-NADP+-RXN; also called alcohol dehydrogenase [NAD(P)]; alcohol:NAD(P)+ oxidoreductase; aldehyde reductase (NADPH/NADH); retinal reductase; not balanced as written (CI:2)
rxn35877 | alcohol dehydrogenase [NAD(P)+] | NAD + (+)-Neomenthol <=> NADH + 3 H+ + 4-isopropylcyclohexenecarbaldehyde | EC 1.1.1.71; MetaCyc ALCOHOL-DEHYDROGENASE-NADP+-RXN; also called alcohol dehydrogenase [NAD(P)]; alcohol:NAD(P)+ oxidoreductase; aldehyde reductase (NADPH/NADH); retinal reductase; not balanced as written (CI:2)